Pathway figure: Metabolic engineering of P34HB biosynthetic pathway in non-conventional yeast Y
Paper: Engineering Yarrowia lipolytica as a yeast cell factory for the de novo production of poly(3-hydroxybutyrate-co-4-hydroxybutyrate). Jinming Liu, et al. Synth Syst Biotechnol. 2026 Mar;11(NA). PMC12492649, F2

Caption: Metabolic engineering of P34HB biosynthetic pathway in non-conventional yeast Y. lipolytica.msucD, encoding mitochondrial localized succinate semialdehyde dehydrogenase; m4hbd, encoding mitochondrial localized 4-hydroxybutyrate dehydrogenase; cat2, encoding 4-hydroxybutyryl-CoA transferase; nphT7, encoding acetoacetyl-CoA synthase; phaB, encoding acetoacetyl-CoA reductase; phaC, encoding PHA synthase; pyc, encoding pyruvate carboxylase; ach1, encoding acetyl-CoA hydrolase; sdh5, encoding succinate dehydrogenase assembly factor; P34HB, poly (3-hydroxybutyrate-co-4-hydroxybutyrate)
